# GC, group-specific component (vitamin D binding protein) (Homo sapiens)

Lipid-related gene in the LIPID MAPS Proteome Database (LMP001228). Gene ID 2638. UniProt P02774.

Synonyms: DBP; DBP/GC; GRD3; HEL-S-51; VDBG; VDBP
Alternate names: vitamin D-binding protein; VDB; gc-globulin; vitamin D-binding alpha-globulin; epididymis secretory protein Li 51
Map Location: 4q12-q13
Summary: The protein encoded by this gene belongs to the albumin gene family. It is a multifunctional protein found in plasma, ascitic fluid, cerebrospinal fluid and on the surface of many cell types. It binds to vitamin D and its plasma metabolites and transports them to target tissues. Alternatively spliced transcript variants encoding different isoforms have been found for this gene.[provided by RefSeq, Feb 2011]
Function: Multifunctional protein found in plasma, ascitic fluid, cerebrospinal fluid, and urine and on the surface of many cell types. In plasma, it carries the vitamin D sterols and prevents polymerization of actin by binding its monomers. DBP associates with membrane-bound immunoglobulin on the surface of B-lymphocytes and with IgG Fc receptor on the membranes of T-lymphocytes.
Similarity: Belongs to the ALB/AFP/VDB family.
Similarity: Contains 3 albumin domains. {ECO
Subcellular Location: Secreted.
Reactome pathways: Metabolism; Metabolism of steroid hormones and vitamin D; Vitamin D (calciferol) metabolism
GO function: actin binding (IPI); calcidiol binding (IDA); vitamin D binding (TAS); vitamin transporter activity (IEA)
GO process: small molecule metabolic process (TAS); steroid metabolic process (TAS); vitamin D metabolic process (TAS); vitamin transport (TAS)
GO component: blood microparticle (IDA); cytosol (TAS); extracellular region (NAS); extracellular space (IDA); extracellular vesicular exosome (IDA); lysosomal lumen (TAS)
Domains: ALB/AFP/VDB; Serum albumin, N-terminal; Serum albumin, conserved site; Serum albumin-like; Vitamin D binding protein, domain III; Vitamin D-binding protein